One subsystem of iSFxv_1172, a genome-scale metabolic model of Shigella flexneri 2002017: 2 reactions and 2 genes.

reaction | equation | compartment | EC | gene rule | PMID
Piperideine dehydrogenase | 2 H2O + Nicotinamide adenine dinucleotide + Piperideine → 5-Aminopentanoate + H+ + Nicotinamide adenine dinucleotide - reduced | cytosol | 1.5.1 | garR | -
Glutaryl-CoA synthetase | ATP + Coenzyme A + Glutarate → ADP + Glutaryl-CoA mitochondria + Phosphate | cytosol | 6.2.1.6 | sucD | -

Subsystem: Lysine Metabolism